Compound: Genistein
KEGG compound C06563
Also called: 5,7,4'-Trihydroxyisoflavone

[Properties]
* Formula: C15H10O5
* Exact mass: 270.0528
* Mol weight: 270.24

[Reactions]
* S-Adenosyl-L-methionine + Genistein <=> S-Adenosyl-L-homocysteine + Biochanin A (R02931, EC 2.1.1.46, 2.1.1.212)
* UDP-glucose + Genistein <=> UDP + Genistin (R02932, EC 2.4.1.170)
* Naringenin <=> Genistein (R06553)
* Genistein + [Reduced NADPH---hemoprotein reductase] + Oxygen <=> 2'-Hydroxygenistein + [Oxidized NADPH---hemoprotein reductase] + H2O (R06607, EC 1.14.14.90)
* 2-Hydroxy-2,3-dihydrogenistein <=> Genistein + H2O (R06793, EC 4.2.1.105)
* Genistein + S-Adenosyl-L-methionine <=> Prunetin + S-Adenosyl-L-homocysteine (R06794, EC 2.1.1.150)
* Genistin + H2O <=> Genistein + beta-D-Glucose (R13052, EC 3.2.1.21)
* Genistein <=> Dihydrogenistein (R13061)

[Pathways]
* Isoflavonoid biosynthesis (map00943)
* Degradation of flavonoids (map00946)
* Biosynthesis of phenylpropanoids (map01061)
* Metabolic pathways (map01100)
* Biosynthesis of secondary metabolites (map01110)

[Modules]
* Isoflavone biosynthesis, liquiritigenin/naringenin => daidzein/genistein (M00941)

[Classification]
* Lipids > PK  Polyketides > PK12 Flavonoids > PK1205 Isoflavonoids
* Phytochemical compounds > Flavonoids > Isoflavonoids > Isoflavones
* Secondary metabolites in pathway maps [br08011.html] > Biosynthetic pathways and modules of secondary metabolites
* Dietary phytochemicals [br08012.html] > Flavonoids

[Comment]
* Same as: D11680

[Cross-references]
* CAS: 446-72-0
* PubChem: 8792
* ChEBI: 28088
* LIPIDMAPS: LMPK12050218
* KNApSAcK: C00002526
* PDB-CCD: GEN[PDBj]
* J-GLOBAL: J39.883G
